MNXR168770: reaction in the MetaNetX namespace

Reaction: 3 malonyl-CoA + 2-methylhexadecanoyl-CoA + 3 H(+) = 3 CO2 + 4-hydroxy-6-(3-methyl-2-oxoheptadecyl)pyran-2-one + 4 CoA
Mass and charge balanced.
Compounds:
- malonyl-CoA (MNXM1106093; chebi:57384), C24H33N7O19P3S, charge -5, SMILES CC(C)(COP(=O)([O-])OP(=O)([O-])OC[C@H]1O[C@@H](N2C=NC3=C2N=CN=C3N)[C@H](O)[C@@H]1OP(=O)([O-])[O-])[C@@H](O)C(=O)NCCC(=O)NCCSC(=O)CC(=O)[O-]
- 2-methylhexadecanoyl-CoA (MNXM145728; chebi:84182), C38H64N7O17P3S, charge -4, SMILES CCCCCCCCCCCCCCC(C)C(=O)SCCNC(=O)CCNC(=O)[C@H](O)C(C)(C)COP(=O)([O-])OP(=O)([O-])OC[C@H]1O[C@@H](N2C=NC3=C2N=CN=C3N)[C@H](O)[C@@H]1OP(=O)([O-])[O-]
- H(+) (MNXM1; mnx:PROTON), H, charge 1, SMILES [H+]
- CO2 (MNXM13; chebi:16526), CO2, charge 0, SMILES O=C=O
- 4-hydroxy-6-(3-methyl-2-oxoheptadecyl)pyran-2-one (MNXM146964; chebi:85496), C23H38O4, charge 0, SMILES CCCCCCCCCCCCCCC(C)C(=O)CC1=CC(O)=CC(=O)O1
- CoA (MNXM727276; chebi:57287), C21H32N7O16P3S, charge -4, SMILES CC(C)(COP(=O)([O-])OP(=O)([O-])OC[C@H]1O[C@@H](N2C=NC3=C2N=CN=C3N)[C@H](O)[C@@H]1OP(=O)([O-])[O-])[C@@H](O)C(=O)NCCC(=O)NCCS

The same reaction in each source database:
- Rhea 45932: 2-methylhexadecanoyl-CoA + 3 malonyl-CoA + 3 H(+) = 4-hydroxy-6-(3-methyl-2-oxoheptadecyl)pyran-2-one + 3 CO2 + 4 CoA
